SynGO synapse annotation of Rpl34
Organism: Mus musculus
Type: Gene Ontology causal activity model
Rationale: 18/5/2018 Pim rule: NAS_CPLX_1 rationale: Ribosomes are present in the axonal compartment (Fig.1, RL22 used as marker protein using the RiboTag mouse line; electron and fluorescence microscopy) and protein translation is shown to occur in this compartment (PMID:27321671). RL34 is a generally accepted constituent of the ribosome. No functions of RL34 are known independent from the ribosomal complex. Inference to term "ribosome (GO:0005840)" part_of "presynapse (GO:0098793)" is trivial. C_ref CC: SynGO ID #1681 ("presynaptic ribosome") P_inf CC: SynGO ID #3185 P_inf CC additional: - Biesemann et al.(2014), PMID:24413018, TableS1, prep:synapse - Bayes et al.(2012), PMID:23071613, TableS1, prep:psd Complex membership: RL34 protein is a fixed member of the 60S ribosomal subunit complex. - Shown in crystal structure (PMID:28138070, see Fig.1, name: el34) - GO annotations to "structural constituent of ribosome (GO:0003735)" (ISO and IEA). Experimental description: "In-depth protein profiling of the postsynaptic density from mouse hippocampus using data-independent acquisition proteomics."
Gene products: Rpl34

Annotated activities:
1. activity of Rpl34 [author statement without traceable support: PMID 25211037]
   occurs in: ribosome (part of presynapse) [PMID 25211037]